OptFlux repository model iSR432: folate synthesis
Organism: an organism that the file does not name
11 reactions.

- Chorismate + Ammonium -> 4-amino-4-deoxychorismate + H2O in the cytosol. pabb (EC 2.6.1.85), no gene assigned.
- 4-amino-4-deoxychorismate -> 4-Aminobenzoate + H+ + Pyruvate in the cytosol. _4-aminobenzoatesynthase (EC 4.1.3.38), no gene assigned.
- 2 Amino 4 hydroxy 6 hydroxymethyl 7 8 dihydropteridine diphosphate C7H8N5O8P2 + 4-Aminobenzoate -> Dihydropteroate + Diphosphate in the cytosol. dihydropteroatesynthase (EC 2.5.1.15), no gene assigned.
- ATP C10H12N5O13P3 + Dihydropteroate + glu-L -> ADP C10H12N5O10P2 + 7,8-Dihydrofolate + Phosphate in the cytosol. dihydrofolatesynthase (EC 6.3.2.17), no gene assigned.
- 7,8-Dihydrofolate + H+ + NADPH <-> NADP+ + 5,6,7,8-Tetrahydrofolate in the cytosol. dihydrofolatereductase (EC 1.5.1.3), no gene assigned.
- 2 Amino 4 hydroxy 6 hydroxymethyl 7 8 dihydropteridine C7H9N5O2 + 4-Aminobenzoate -> Dihydropteroate + H2O in the cytosol. dihydropteroatesynthase (EC 2.5.1.15), no gene assigned.
- GTP C10H12N5O14P3 + H2O -> 2-Amino-4-hydroxy-6-(erythro-1,2,3-trihydroxypropyl)dihydropteridine triphosphate + Formate + H+ in the cytosol. GTPcyclohydrolaseI (EC 3.5.4.16), no gene assigned.
- 2-Amino-4-hydroxy-6-(erythro-1,2,3-trihydroxypropyl)dihydropteridine triphosphate -> 6-Pyruvoyl-5,6,7,8-tetrahydropterin + Inorganic triphosphate in the cytosol. _6-pyruvoyltetrahydropterinsynthase (EC 4.2.3.12), no gene assigned.
- 2-Amino-4-hydroxy-6-(erythro-1,2,3-trihydroxypropyl)dihydropteridine triphosphate + 3 H2O -> Dihydroneopterin + 2 H+ + 3 Phosphate in the cytosol. alkalinephosphatase(Dihydroneopterin) (EC 3.1.3.1), no gene assigned.
- Dihydroneopterin -> 2 Amino 4 hydroxy 6 hydroxymethyl 7 8 dihydropteridine C7H9N5O2 + Glycolaldehyde + H+ in the cytosol. dihydroneopterinaldolase (EC 4.1.2.25), no gene assigned.
- 2 Amino 4 hydroxy 6 hydroxymethyl 7 8 dihydropteridine C7H9N5O2 + ATP C10H12N5O13P3 -> 2 Amino 4 hydroxy 6 hydroxymethyl 7 8 dihydropteridine diphosphate C7H8N5O8P2 + AMP C10H12N5O7P + H+ in the cytosol. _2-amino-4-hydroxy-6-hydroxymethyldihydropteridinediphosphokinase (EC 2.7.6.3), no gene assigned.